Organism: Arabidopsis thaliana
Source: AGRIS AtRegNet

Activated targets (1):
- CESA4 (AT5G44030), cellulose synthase A4: direct, Kim et al.

Regulon: AGL56 regulon
Regulator gene: AT1G60880, AGAMOUS-like-56
